Text mining of the figure suggests these Homo sapiens genes: GPX4, GPX5, GPX7, GPX6, GPX1, GPX2, GPX3, GPX8, TXNRD1, TXNRD3, TXNRD2, GSR, GSS

Caption: T cell metabolic programs that link to reactive oxygen species (ROS) production and the de novo synthesis of GSH. Pyruvate that is derived from glucose via glycolysis is shuttled to the mitochondria and drives the tricarboxylic acid (TCA) cycle and fuels oxidative phosphorylation (OXPHOS). Glucose-derived glucose-6-phosphate feeds into the pentose phosphate pathway (PPP) and produces NADPH in the cytoplasm. In addition, glutamate feeds the TCA cycle through α-ketoglutarate (α-KG) to fuel OXPHOS and generate ROS. Excessive ROS production is regulated by glutathione (GSH), a tripeptide of glutamine, cysteine, and glycine, which is synthesized de novo by glutamate-cysteine ligase (GCL) and glutathione synthetase (GSS). In addition, NADPH, glutathione-disulfide reductase (GSR), and glutathione peroxidase (GPX) are involved in regenerating GSH from glutathione disulfide (GSSG), whereas thioredoxin reductase (TXNRD) is responsible for the regeneration of thioredoxin (TXN) to control oxidative stress in T cell.
Paper: Metabolic Reprogramming in Modulating T Cell Reactive Oxygen Species Generation and Antioxidant Capacity. Josephin N. Rashida Gnanaprakasam, et al. Front Immunol. 2018;9:1075. PMC5964129, Figure 2
Pathway figure: T cell metabolic programs that link to reactive oxygen species (ROS) production and the de novo synthesis of GSH
